Complex: ACKR3-ADRA2B complex
Species: Homo sapiens
Database: CORUM
Functions: G protein-coupled receptor signaling pathway; adrenergic receptor signaling pathway
Cell line: human vascular smooth muscle cells
Purification: coimmunoprecipitation
Reference: PMID 28862946

Subunits (2):
- ACKR3 (atypical chemokine receptor 3): Atypical chemokine receptor 3
- ADRA2B (adrenoceptor alpha 2B): Alpha-2B adrenergic receptor
